MNXR198951: Dimethyl sulfoxide reductase (Menaquinol 8)

Reaction: Menaquinol 8 (MNXM1368769) [side 1] + dimethyl sulfoxide (MNXM745) [side 2] = MK-8 (MNXM1370053) [side 1] + dimethyl sulfide (MNXM444) [side 2] + H2O (WATER) [side 2]
Mass and charge balanced. Transport between compartments.
Compounds:
- Menaquinol 8 (MNXM1368769; biggM:mql8), C51H74O2, charge 0, SMILES CC(C)=CCCC(C)=CCCC(C)=CCCC(C)=CCCC(C)=CCCC(C)=CCCC(C)=CCCC(C)=CCC1=C(O)C2=C(C=CC=C2)C(O)=C1C
- dimethyl sulfoxide (MNXM745; chebi:28262), C2H6OS, charge 0, SMILES CS(C)=O
- MK-8 (MNXM1370053; chebi:205208), C51H72O2, charge 0, SMILES CC(C)=CCCC(C)=CCCC(C)=CCCC(C)=CCCC(C)=CCCC(C)=CCCC(C)=CCCC(C)=CCC1=C(C)C(=O)C2=C(C=CC=C2)C1=O
- dimethyl sulfide (MNXM444; chebi:17437), C2H6S, charge 0, SMILES CSC
- H2O (WATER; mnx:WATER), H2O, charge 0, SMILES [H]O[H]

The same reaction in each source database:
- BiGG DMSOR1e (Dimethyl sulfoxide reductase (Menaquinol 8)): Menaquinone 8 [cytosol] + Dimethyl sulfide [extracellular] + H2O H2O [extracellular] = Menaquinol 8 [cytosol] + Dimethyl sulfoxide [extracellular]
- BiGG DMSOR1pp (Dimethyl sulfoxide reductase (Menaquinol 8) (periplasm)): Menaquinone 8 [cytosol] + Dimethyl sulfide [periplasm] + H2O H2O [periplasm] = Menaquinol 8 [cytosol] + Dimethyl sulfoxide [periplasm]
